Treatment pathway for the resolution of symptoms of rhinitis medicamentosa
Part II – imidazolines and rhinitis medicamentosa: how can we tackle the rebound dilemma?. Rebecca J. Stinson, et al. Front Pharmacol. 2025 Nov 28;16(NA). PMC12698587, F4

Treatment pathway for the resolution of symptoms of rhinitis medicamentosa. After initial diagnosis conservative methods of treatment (1) are used, this begins with phased weaning and may include saline washes, intranasal steroids and patient education, in some cases adjunct oral steroids may be required (+1). If conservative methods of treatment fail, alternative treatment methods may be tried (2) including nebulised hyaluronic acid and UV endonasal phototherapy. If less invasive methods are unsuccessful, the surgical intervention may be required
